Ortholog: delta-sarcoglycan
KEGG ortholog K12563
Symbol: SGCD

Pathways:
  Cytoskeleton in muscle cells (map04820)
  Hypertrophic cardiomyopathy (map05410)
  Arrhythmogenic right ventricular cardiomyopathy (map05412)
  Dilated cardiomyopathy (map05414)
  Viral myocarditis (map05416)

Diseases:
  Dilated cardiomyopathy (H00294)
  Sarcoglycanopathies (H00565)
  Limb-girdle muscular dystrophy (H00593)

Genes in model organisms:
  Homo sapiens (human): SGCD
  Mus musculus (house mouse): Sgcd
  Drosophila melanogaster (fruit fly): Scgdelta
  Caenorhabditis elegans (nematode): sgn-1
  Rattus norvegicus (rat): Sgcd
  Danio rerio (zebrafish): sgcd

References:
  Jung D et al. Characterization of delta-sarcoglycan, a novel component of the oligomeric sarcoglycan complex involved in limb-girdle muscular dystrophy. J Biol Chem 271:32321-9 (1996) PMID:8943294
  Allikian MJ et al. Reduced life span with heart and muscle dysfunction in Drosophila sarcoglycan mutants. Hum Mol Genet 16:2933-43 (2007) doi:10.1093/hmg/ddm254
